Organism: Arabidopsis thaliana
Source: AraCyc PMN 17

Steps:
1. D-glucopyranose 6-phosphate + NADP+ => 6-phospho D-glucono-1,5-lactone + NADPH + H+ (EC 1.1.1.49)
   enzyme: glucose-6-phosphate 1-dehydrogenase, encoded by G6PD2 (AT5G13110), G6PD1 (AT5G35790), G6PD3 (AT1G24280); inhibited by NADPH (competitive); located in plastid; evidence: PMID 15634201. Note: The enzyme encoded by this gene was recombinant expressed in E. coli and purified by affinity chromatography. The enzyme lost activity rapidly upon storage at 4°C, -20°C with or without 20% glycerol, or -80°C following snap-freezing. It utilized NADP+ but not NAD+ in a concentration-dependent manner and showed a concentration- dependent competitive inhibition by NADPH indicative of feedback inhibition by NADPH [PMID 15634201].
   enzyme: glucose-6-phosphate 1-dehydrogenase, encoded by G6PD5 (AT3G27300), G6PD6 (AT5G40760); inhibited by NADPH (competitive); located in cytosol; evidence: PMID 15634201. Note: The enzyme encoded by this gene was recombinant expressed in E. coli and purified by affinity chromatography. The enzyme lost activity rapidly upon storage at 4°C, -20°C with or without 20% glycerol, or -80°C following snap-freezing. It utilized NADP+ but not NAD+ in a concentration-dependent manner and showed a concentration- dependent competitive inhibition by NADPH indicative of feedback inhibition by NADPH [PMID 15634201].
   enzyme: glucose-6-phosphate dehydrogenase (NADP(+)), encoded by AT1G09420
2. 6-phospho D-glucono-1,5-lactone + H2O => H+ + D-gluconate 6-phosphate (EC 3.1.1.31)
   enzyme: 6-phosphogluconolactonase, encoded by AT3G49360, AT1G13700, AT5G24420, AT5G24400, AT5G24410
3. D-gluconate 6-phosphate + NADP+ => D-ribulose 5-phosphate + CO2 + NADPH (EC 1.1.1.44)
   enzyme: phosphogluconate dehydrogenase (NADP(+)-dependent, decarboxylating), encoded by AT3G02360, AT1G64190, AT5G41670

Genes (14): G6PD2, G6PD1, G6PD5, G6PD3, G6PD6, G6PD4, PGL2, PGL1, PGL5, EMB2024, PGL4, AT3G02360, AT1G64190, AT5G41670

Pathway name: pentose phosphate pathway (oxidative branch) I

Identifier: OXIDATIVEPENT-PWY
Pathway class: Pentose Phosphate Pathways
Part of: pentose phosphate pathway
Linked pathways: D-ribulose 5-phosphate -> pentose phosphate pathway (non-oxidative branch) I

Summary:
Supporting evidence for this pathway in Arabidopsis thaliana col: This pathway is on the list of Common Viridiplantae Pathways (CVP) generated for the COMET project, which includes pathways that are thought to be present in all or most Viridiplantae species including algae. All UPP pathways are automatically imported into databases regardless of Pathologic predictions. Summary from MetaCyc: General Background The common glycolysis pathway, used by most organisms for the catabolism of glucose and related sugars, can be regarded as both an energy-producing catabolic pathway and an anabolic pathway, producing pyruvate, which can be converted to acetyl-CoA by EC 1.2.1.104. While acetyl-CoA can be fed to the TCA cycle for further energy production, it is also used as a biosynthestic precursor for many types of biomolecules (e.g. fatty acids). However, glycolysis is unable to produce 5-carbon sugars such as D-ribose, which are essential for the biosynthesis of DNA and RNA, neither can it form the 4-carbon sugar D-erythrose 4-phosphate, a precursor of aromatic amino acids and pyridoxal 5'-phosphate, or the 7-carbon sugar D-sedoheptulose 7-phosphate, a precursor for lipid A. The pentose phosphate pathway is an alternative way of oxidizing glucose that is targeted at anabolic reactions. The pathway fulfills two anabolic roles: it produces NADPH, making it a major source of reducing equivalents for biosynthetic reactions, and it produces C4, C5, and C7 sugars [PMID 13129245, 13174590, 14790817, 14285485]. About This Pathway The pentose phosphate pathway is an important member of central metabolism, as it supplies three of the 13 precursor metabolites (compounds needed for the biosyntheses): D-ribose 5-phosphate, D-sedoheptulose 7-phosphate, and D-erythrose 4-phosphate. For convenience, the pentose phosphate pathway is commonly divided into its preliminary oxidative portion and the subsequent non-oxidative portion. The unidirectional oxidative branch fulfills two roles of the pathway - it produces a pentose sugar (D-ribulose 5-phosphate) from the hexose β-D-glucose 6-phosphate, and it produces two equivalents of NADPH in the process. The non-oxidative branch of composed of a series of rearrangements catalyzed by an isomerase, an epimerase, a transketolase, and a transaldolase, involving a C3 compound (D-glyceraldehyde 3-phosphate), a C4 compound (D-erythrose 4-phosphate), C5 compounds (D-ribulose 5-phosphate, D-xylulose 5-phosphate, and D-ribose 5-phosphate), a C6 compound (β-D-fructofuranose 6-phosphate), and a C7 compound (D-sedoheptulose 7-phosphate). Unlike the oxidative branch, the non-oxidative branch is fully reversible, allowing for different molecules to enter the pathway at different stages and be transformed to any other intermediate in this branch. No energy or reducing power is produced by the non-oxidative branch - it's sole purpose is carbon rearrangements. In prokaryotes and animals the pentose phosphate pathway takes place in the cytosol, the same location as glycolysis. In plants, the oxidative part of the pathway also takes place in plastids.
